MNXR151033: UDP-2,3-diacetamido-2,3-dideoxy-alpha-D-glucuronate:dolichyl N-acetyl-alpha-D-glucosaminyl-phosphate 3-beta-D-2,3-diacetamido-2,3-dideoxy-beta-D-glucuronosyltransferase

Reaction: UDP (MNXM1102128) + Archaeal dolichyl 3-O-(2,3-diacetamido-2,3-dideoxy-beta-D-glucuronsyl)-N-acetyl-alpha-D-glucosaminyl phosphate (MNXM729050) = UDP-2,3-diacetamido-2,3-dideoxy-alpha-D-glucuronate (MNXM5974) + Archaeal dolichyl N-acetyl-alpha-D-glucosaminyl phosphate (MNXM729125)
Mass and charge balanced.
EC numbers: 2.4.1.335 (dolichyl N-acetyl-alpha-D-glucosaminyl phosphate 3-beta-D-2,3-diacetamido-2,3-dideoxy-beta-D-glucuronosyltransferase)

The same reaction in each source database:
- KEGG R11224 (UDP-2,3-diacetamido-2,3-dideoxy-alpha-D-glucuronate:dolichyl N-acetyl-alpha-D-glucosaminyl-phosphate 3-beta-D-2,3-diacetamido-2,3-dideoxy-beta-D-glucuronosyltransferase): UDP-2,3-diacetamido-2,3-dideoxy-alpha-D-glucuronate + Archaeal dolichyl N-acetyl-alpha-D-glucosaminyl phosphate <=> UDP + Archaeal dolichyl 3-O-(2,3-diacetamido-2,3-dideoxy-beta-D-glucuronsyl)-N-acetyl-alpha-D-glucosaminyl phosphate
